# Cobamide coenzyme + GMP <=> Adenosine-GDP-cobinamide + alpha-Ribazole
KEGG reaction R05223

Equation:
Cobamide coenzyme + GMP <=> Adenosine-GDP-cobinamide + alpha-Ribazole

Compounds:
GMP (C00144, C10H14N5O8P)
Cobamide coenzyme (C00194, C72H100CoN18O17P)
alpha-Ribazole (C05775, C14H18N2O4)
Adenosine-GDP-cobinamide (C06510, C68H97CoN21O21P2)

Substrate-product pairs:
GMP / Adenosine-GDP-cobinamide (RC00002)
Cobamide coenzyme / alpha-Ribazole (RC00078)

Pathways:
Porphyrin metabolism (map00860)
Metabolic pathways (map01100)
Biosynthesis of cofactors (map01240)

Modules:
Cobalamin biosynthesis, cobyrinate a,c-diamide => cobalamin (M00122)

Enzymes:
adenosylcobinamide-GDP ribazoletransferase (EC 2.7.8.26)

Orthologs:
adenosylcobinamide-GDP ribazoletransferase (cobS, cobV, K02233): E. coli cobS

Cross-references:
RHEA: 16052
